Organism: Homo sapiens
Type: enzyme
EC: 5.2.1.8
Location: Nucleus; Cytoplasm; cytosol
General function: Involved in protein folding
Specific function: Immunophilin protein with PPIase and co-chaperone activities. Component of unliganded steroid receptors heterocomplexes through interaction with heat-shock protein 90 (HSP90). May play a role in the intracellular trafficking of heterooligomeric forms of steroid hormone receptors between cytoplasm and nuclear compartments. The isomerase activity controls neuronal growth cones via regulation of TRPC1 channel opening. Acts also as a regulator of microtubule dynamics by inhibiting MAPT/TAU ability to promote microtubule assembly
Domains: TPR_1 (PF00515), FKBP_C (PF00254)

## Gene Ontology
Function: binding
Process: metabolic process; macromolecule metabolic process; protein metabolic process; cellular protein metabolic process; protein folding

## References
PMID 15489334, PMID 19608861, PMID 18669648, PMID 16916647, PMID 19413330, PMID 17525332, PMID 16541075, PMID 16964243, PMID 11583998, PMID 9392437, PMID 20188096, PMID 19945390, PMID 1279700, PMID 1376003, PMID 2378870, PMID 1371107, PMID 1383226, PMID 12499534, PMID 15159550

Protein: Peptidyl-prolyl cis-trans isomerase FKBP4 (gene FKBP4, UniProt Q02790, HMDBP10689, locus 12p13.33); also called 51 kDa FK506-binding protein, 52 kDa FK506-binding protein, 52 kDa FKBP, 59 kDa immunophilin, FK506-binding protein 4, FKBP-4, FKBP-52, FKBP51, FKBP59, HBI, HSP-binding immunophilin, Immunophilin FKBP52, PPIase FKBP4, Peptidyl-prolyl cis-trans isomerase FKBP4, N-terminally processed, Rotamase, p59